Pyruvate kinase PKLR (Pyruvate kinase, PKM2, UniProt F1MIZ0)

Organism: not recorded
EC: 2.7.1.40
Copies in the complex: 4

Reactions catalysed:
Adenosine triphosphate + Pyruvic acid <=> Adenosine diphosphate + Phosphoenolpyruvic acid